Curated chemical-gene interactions, Comparative Toxicogenomics Database (part 2 of 2)
Organism: Homo sapiens

- [SOD1 protein results in increased susceptibility to the compound] which results in decreased expression of KCNIP3 protein (PMID 30503815)
- [NOG protein co-treated with the compound co-treated with dorsomorphin co-treated with 4-(5-benzo(1,3)dioxol-5-yl-4-pyridin-2-yl-1H-imidazol-2-yl)benzamide] results in decreased expression of LNPEP mRNA (PMID 27188386)
- [NOG protein co-treated with the compound co-treated with dorsomorphin co-treated with 4-(5-benzo(1,3)dioxol-5-yl-4-pyridin-2-yl-1H-imidazol-2-yl)benzamide] results in increased expression of MAOA mRNA (PMID 27188386)
- [NOG protein co-treated with the compound co-treated with dorsomorphin co-treated with 4-(5-benzo(1,3)dioxol-5-yl-4-pyridin-2-yl-1H-imidazol-2-yl)benzamide] results in decreased expression of MAP1LC3C mRNA (PMID 27188386)
- Acetylcysteine inhibits the reaction [the compound results in decreased phosphorylation of MAPK1 protein] (PMID 18495191)
- SB 203580 inhibits the reaction [the compound results in decreased phosphorylation of MAPK1 protein] (PMID 18495191)
- Acetylcysteine inhibits the reaction [the compound results in decreased phosphorylation of MAPK3 protein] (PMID 18495191)
- SB 203580 inhibits the reaction [the compound results in decreased phosphorylation of MAPK3 protein] (PMID 18495191)
- [NOG protein co-treated with the compound co-treated with dorsomorphin co-treated with 4-(5-benzo(1,3)dioxol-5-yl-4-pyridin-2-yl-1H-imidazol-2-yl)benzamide] results in decreased expression of MEDAG mRNA (PMID 27188386)
- Glutathione inhibits the reaction [the compound inhibits the reaction [[Hydroxocobalamin co-treated with S-Adenosylmethionine] results in increased activity of MTR protein alternative form]] (PMID 26989453)
- the compound inhibits the reaction [[Hydroxocobalamin co-treated with S-Adenosylmethionine] results in increased activity of MTR protein alternative form] (PMID 26989453)
- the compound inhibits the reaction [mecobalamin results in increased activity of MTR protein alternative form] (PMID 26989453)
- Aluminum Hydroxide promotes the reaction [the compound results in increased expression of NFE2L2 protein] (PMID 36411272)
- NGF protein results in decreased susceptibility to the compound (PMID 15843506)
- [the compound co-treated with NGF protein] results in decreased phosphorylation of NTRK1 protein (PMID 15843506)
- [NOG protein co-treated with the compound co-treated with dorsomorphin co-treated with 4-(5-benzo(1,3)dioxol-5-yl-4-pyridin-2-yl-1H-imidazol-2-yl)benzamide] results in decreased expression of PITPNM2 mRNA (PMID 27188386)
- [NOG protein co-treated with the compound co-treated with dorsomorphin co-treated with 4-(5-benzo(1,3)dioxol-5-yl-4-pyridin-2-yl-1H-imidazol-2-yl)benzamide] results in decreased expression of SEPSECS mRNA (PMID 27188386)
- [NOG protein co-treated with the compound co-treated with dorsomorphin co-treated with 4-(5-benzo(1,3)dioxol-5-yl-4-pyridin-2-yl-1H-imidazol-2-yl)benzamide] results in decreased expression of SLCO4A1-AS1 mRNA (PMID 27188386)
- [NOG protein co-treated with the compound co-treated with dorsomorphin co-treated with 4-(5-benzo(1,3)dioxol-5-yl-4-pyridin-2-yl-1H-imidazol-2-yl)benzamide] results in decreased expression of SNCAIP mRNA (PMID 27188386)
- [NOG protein co-treated with the compound co-treated with dorsomorphin co-treated with 4-(5-benzo(1,3)dioxol-5-yl-4-pyridin-2-yl-1H-imidazol-2-yl)benzamide] results in decreased expression of TMC5 mRNA (PMID 27188386)
- [NOG protein co-treated with the compound co-treated with dorsomorphin co-treated with 4-(5-benzo(1,3)dioxol-5-yl-4-pyridin-2-yl-1H-imidazol-2-yl)benzamide] results in increased expression of OTULINL mRNA (PMID 27188386)
- [NOG protein co-treated with the compound co-treated with dorsomorphin co-treated with 4-(5-benzo(1,3)dioxol-5-yl-4-pyridin-2-yl-1H-imidazol-2-yl)benzamide] results in increased expression of PIAS2 mRNA (PMID 27188386)
- [NOG protein co-treated with the compound co-treated with dorsomorphin co-treated with 4-(5-benzo(1,3)dioxol-5-yl-4-pyridin-2-yl-1H-imidazol-2-yl)benzamide] results in increased expression of PLEKHF2 mRNA (PMID 27188386)
- [NOG protein co-treated with the compound co-treated with dorsomorphin co-treated with 4-(5-benzo(1,3)dioxol-5-yl-4-pyridin-2-yl-1H-imidazol-2-yl)benzamide] results in increased expression of POP1 mRNA (PMID 27188386)
- [NOG protein co-treated with the compound co-treated with dorsomorphin co-treated with 4-(5-benzo(1,3)dioxol-5-yl-4-pyridin-2-yl-1H-imidazol-2-yl)benzamide] results in increased expression of SAPCD2 mRNA (PMID 27188386)
- [NOG protein co-treated with the compound co-treated with dorsomorphin co-treated with 4-(5-benzo(1,3)dioxol-5-yl-4-pyridin-2-yl-1H-imidazol-2-yl)benzamide] results in increased expression of SLC25A21 mRNA (PMID 27188386)
- [NOG protein co-treated with the compound co-treated with dorsomorphin co-treated with 4-(5-benzo(1,3)dioxol-5-yl-4-pyridin-2-yl-1H-imidazol-2-yl)benzamide] results in increased expression of SLC30A5 mRNA (PMID 27188386)
- [NOG protein co-treated with the compound co-treated with dorsomorphin co-treated with 4-(5-benzo(1,3)dioxol-5-yl-4-pyridin-2-yl-1H-imidazol-2-yl)benzamide] results in increased expression of TTC39C mRNA (PMID 27188386)
- Resveratrol inhibits the reaction [[SOD1 protein mutant form results in increased susceptibility to the compound] which results in increased expression of PDYN mRNA] (PMID 30503815)
- [SOD1 protein mutant form results in increased susceptibility to the compound] which results in increased expression of PDYN mRNA (PMID 30503815)
- PTK2 protein results in increased susceptibility to the compound (PMID 17888894)
- [the compound co-treated with Aluminum Hydroxide] results in increased expression of SLC6A3 protein (PMID 36411272)
- SOD1 protein mutant form results in increased susceptibility to the compound (PMID 30503815)
- [the compound co-treated with Temozolomide] results in decreased phosphorylation of STAT3 protein (PMID 38325586)
- Glutathione inhibits the reaction [the compound inhibits the reaction [Lipopolysaccharides results in increased secretion of TNF protein]] (PMID 17079650)
- the compound inhibits the reaction [Lipopolysaccharides results in increased secretion of TNF protein] (PMID 17079650)
- [the compound co-treated with Temozolomide] results in decreased activity of TXN protein (PMID 38325586)
- [the compound co-treated with Temozolomide] results in decreased activity of TXNRD1 protein (PMID 38325586)
- [the compound co-treated with Temozolomide] results in decreased expression of VEGFA protein (PMID 38325586)
- Glutathione inhibits the reaction [the compound results in decreased expression of XIAP protein] (PMID 12140745)

Effects on cell and tissue processes:
- the compound results in increased apoptotic process, in Kidney Tubules, Proximal, Epithelial Cells, Cell Line (PMID 24942245)
- the compound affects ATP biosynthetic process, in HCT116 Cells (PMID 35435491)
- the compound metabolite affects ATP biosynthetic process, in HCT116 Cells (PMID 35435491)
- KCNIP3 protein affects the reaction [[SOD1 protein mutant form results in increased susceptibility to the compound] which results in decreased cell growth], in Neurons, Cell Line, Tumor (PMID 30503815)
- KCNIP3 protein affects the reaction [[SOD1 protein mutant form results in increased susceptibility to the compound] which results in decreased cell growth], in Cerebral Cortex, Neurons, Cells, Cultured (PMID 30503815)
- PDYN protein affects the reaction [[SOD1 protein mutant form results in increased susceptibility to the compound] which results in decreased cell growth], in Neurons, Cell Line, Tumor (PMID 30503815)
- PDYN protein affects the reaction [[SOD1 protein mutant form results in increased susceptibility to the compound] which results in decreased cell growth], in Cerebral Cortex, Neurons, Cells, Cultured (PMID 30503815)
- Resveratrol inhibits the reaction [[SOD1 protein mutant form results in increased susceptibility to the compound] which results in decreased cell growth], in Neurons, Cell Line, Tumor (PMID 30503815)
- Resveratrol inhibits the reaction [[SOD1 protein mutant form results in increased susceptibility to the compound] which results in decreased cell growth], in Cerebral Cortex, Neurons, Cells, Cultured (PMID 30503815)
- Resveratrol inhibits the reaction [[[SOD1 protein mutant form results in increased susceptibility to the compound] which results in decreased cell growth] which results in decreased expression of KCNIP3 protein], in Cerebral Cortex, Neurons, Cells, Cultured (PMID 30503815)
- Resveratrol inhibits the reaction [[[SOD1 protein mutant form results in increased susceptibility to the compound] which results in decreased cell growth] which results in increased expression of PDYN mRNA], in Cerebral Cortex, Neurons, Cells, Cultured (PMID 30503815)
- SIRT1 protein affects the reaction [Resveratrol inhibits the reaction [[SOD1 protein mutant form results in increased susceptibility to the compound] which results in decreased cell growth]], in Neurons, Cell Line, Tumor (PMID 30503815)
- SIRT1 protein affects the reaction [[SOD1 protein mutant form results in increased susceptibility to the compound] which results in decreased cell growth], in Neurons, Cell Line, Tumor (PMID 30503815)
- [SOD1 protein mutant form results in increased susceptibility to the compound] which results in decreased cell growth, in Neurons, Cell Line, Tumor (PMID 30503815)
- [SOD1 protein mutant form results in increased susceptibility to the compound] which results in decreased cell growth, in Cerebral Cortex, Neurons, Cells, Cultured (PMID 30503815)
- [[SOD1 protein mutant form results in increased susceptibility to the compound] which results in decreased cell growth] which results in decreased expression of KCNIP3 protein, in Cerebral Cortex, Neurons, Cells, Cultured (PMID 30503815)
- [[SOD1 protein mutant form results in increased susceptibility to the compound] which results in decreased cell growth] which results in increased expression of PDYN mRNA, in Cerebral Cortex, Neurons, Cells, Cultured (PMID 30503815)
- the compound results in decreased cell population proliferation, in Kidney Tubules, Proximal, Epithelial Cells, Cell Line (PMID 24942245)
- the compound promotes the reaction [Temozolomide results in decreased cellular metabolic process], in Brain, Cell Line, Tumor (PMID 38325586)
- the compound results in decreased cellular metabolic process, in Brain, Cell Line, Tumor (PMID 38325586)
- the compound promotes the reaction [[Aluminum Hydroxide results in increased DNA modification] which results in increased abundance of 8-Hydroxy-2'-Deoxyguanosine], in Neurons, Cell Line, Tumor (PMID 36411272)
- [the compound co-treated with Aluminum Hydroxide] affects dopamine metabolic process, in Neurons, Cell Line, Tumor (PMID 36411272)
- [[the compound co-treated with Aluminum Hydroxide] affects dopamine metabolic process] which results in increased abundance of Dopamine, in Neurons, Cell Line, Tumor (PMID 36411272)
- the compound results in decreased glutathione biosynthetic process, in Neural Stem Cells, Cell Line, Tumor (PMID 26989453)
- [the compound results in decreased glutathione biosynthetic process] which results in decreased abundance of cobamamide, in Neural Stem Cells, Cell Line, Tumor (PMID 26989453)
- [the compound results in decreased glutathione biosynthetic process] which results in decreased abundance of Glutathione, in Neural Stem Cells, Cell Line, Tumor (PMID 26989453)
- [the compound results in decreased glutathione biosynthetic process] which results in decreased abundance of glutathionylcobalamin, in Neural Stem Cells, Cell Line, Tumor (PMID 26989453)
- [the compound results in decreased glutathione biosynthetic process] which results in decreased abundance of mecobalamin, in Neural Stem Cells, Cell Line, Tumor (PMID 26989453)
- [the compound results in decreased glutathione biosynthetic process] which results in decreased abundance of Vitamin B 12, in Neural Stem Cells, Cell Line, Tumor (PMID 26989453)
- [the compound results in decreased uptake of Cysteine] which results in decreased glutathione biosynthetic process, in Neural Stem Cells, Cell Line, Tumor (PMID 26989453)
- the compound inhibits the reaction [[Aluminum Hydroxide affects glutathione metabolic process] which results in decreased abundance of Glutathione], in Neurons, Cell Line, Tumor (PMID 36411272)
- the compound promotes the reaction [[Aluminum Hydroxide results in increased lipid oxidation] which results in increased abundance of Malondialdehyde], in Neurons, Cell Line, Tumor (PMID 36411272)
- the compound results in increased negative regulation of cell population proliferation, in HEK293 Cells (PMID 29555536)
- the compound results in increased negative regulation of mitotic cell cycle, in Kidney Tubules, Proximal, Epithelial Cells, Cell Line (PMID 24942245)
- the compound results in decreased neural crest cell migration, in Neural Stem Cells, Cell Line (PMID 26238599)
- KCNIP3 protein affects the reaction [[SOD1 protein mutant form results in increased susceptibility to the compound] which results in decreased plasma membrane organization], in Cerebral Cortex, Neurons, Cells, Cultured (PMID 30503815)
- PDYN protein affects the reaction [[SOD1 protein mutant form results in increased susceptibility to the compound] which results in decreased plasma membrane organization], in Cerebral Cortex, Neurons, Cells, Cultured (PMID 30503815)
- Resveratrol inhibits the reaction [[SOD1 protein mutant form results in increased susceptibility to the compound] which results in decreased plasma membrane organization], in Cerebral Cortex, Neurons, Cells, Cultured (PMID 30503815)
- [SOD1 protein mutant form results in increased susceptibility to the compound] which results in decreased plasma membrane organization, in Cerebral Cortex, Neurons, Cells, Cultured (PMID 30503815)
- HDAC4 affects the reaction [MC1568 inhibits the reaction [the compound results in increased positive regulation of apoptotic process]], in Cell Line, Tumor (PMID 27660204)
- MC1568 inhibits the reaction [the compound results in increased positive regulation of apoptotic process], in Cell Line, Tumor (PMID 27660204)
- the compound results in increased positive regulation of apoptotic process, in Cell Line, Tumor (PMID 27660204)
- [the compound co-treated with Aluminum Hydroxide] results in increased protein oxidation, in Neurons, Cell Line, Tumor (PMID 36411272)
- the compound affects reactive oxygen species metabolic process, in Brain, Cell Line, Tumor (PMID 38325586)
- [the compound affects reactive oxygen species metabolic process] which results in increased abundance of Reactive Oxygen Species, in Brain, Cell Line, Tumor (PMID 38325586)
- [the compound co-treated with Aluminum Hydroxide] results in increased reactive oxygen species metabolic process, in Neurons, Cell Line, Tumor (PMID 36411272)
- [[the compound co-treated with Aluminum Hydroxide] results in increased reactive oxygen species metabolic process] which results in increased abundance of Reactive Oxygen Species, in Neurons, Cell Line, Tumor (PMID 36411272)
- the compound affects regulation of mitochondrial membrane permeability, in Kidney Tubules, Proximal, Epithelial Cells, Cell Line (PMID 24942245)
- the compound inhibits the reaction [Aluminum Hydroxide results in increased superoxide dismutase activity], in Neurons, Cell Line, Tumor (PMID 36411272)
- [the compound co-treated with Temozolomide] results in decreased wound healing, spreading of cells, in Brain, Cell Line, Tumor (PMID 38325586)
- the compound results in decreased wound healing, spreading of cells, in Brain, Cell Line, Tumor (PMID 38325586)

Compound: Thimerosal (MeSH D013849)
